# geranyl-diphosphate diphosphate-lyase [(E)-beta-ocimene-forming]
KEGG reaction R09962

## Equation
Geranyl diphosphate <=> (E)-beta-Ocimene + Diphosphate

## Compounds
- Diphosphate (C00013, H4P2O7)
- Geranyl diphosphate (C00341, C10H20O7P2)
- (E)-beta-Ocimene (C09873, C10H16)

## Substrate-product pairs
- Geranyl diphosphate / (E)-beta-Ocimene (RC02338)

## Enzymes
- (E)-beta-ocimene synthase (EC 4.2.3.106)

## Cross-references
- RHEA: 32694
